Biosynthetic pathway of serotonin in animals and plants.,
Phytoserotonin. Akula Ramakrishna, et al. Plant Signal Behav. 2011 Jun;6(6):800-809. PMC3218476, F2
